References for The Probable Protein Translocating Porphyromonas gingivalis Porin (PorT) Family (TC 1.B.44)

Nguyen, K.A., J. Zylicz, P. Szczesny, A. Sroka, N. Hunter, and J. Potempa. (2009). Verification of a topology model of PorT as an integral outer-membrane protein in Porphyromonas gingivalis. Microbiology 155: 328-337.
Sato, K., E. Sakai, P.D. Veith, M. Shoji, Y. Kikuchi, H. Yukitake, N. Ohara, M. Naito, K. Okamoto, E.C. Reynolds, and K. Nakayama. (2005). Identification of a new membrane-associated protein that influences transport/maturation of gingipains and adhesins of Porphyromonas gingivalis. J. Biol. Chem. 280: 8668-8677.